One subsystem of Salb-GEM, a genome-scale metabolic model of Streptomyces albus J1074: 1 reaction and 1 gene.
The model file names no subsystems; reactions are grouped by the subsystem or pathway that their identifiers have in BiGG, VMH, KEGG or MetaCyc, so a group may be only a fragment of its pathway.

reaction | equation | compartment | EC | gene rule | PMID
precorrin-8X methylmutase | H+ + Precorrin 8 → Hydrogenobyrinate | cytoplasm | 5.4.99.61 | XNR_4669 | -

Subsystem: Cofactor biosynthesis: Vitamin B12